Organism: Bacillus anthracis (strain CDC 684 / NRRL 3495)

Member: Bifunctional protein GlmU, gene glmU (BAMEG_0059), UniProt C3LJ22, EC 2.7.7.23, 2.3.1.157
  alpha-D-glucosamine 1-phosphate + acetyl-CoA = N-acetyl-alpha-D-glucosamine 1-phosphate + CoA + H(+) [RHEA:13725]
  N-acetyl-alpha-D-glucosamine 1-phosphate + UTP + H(+) = UDP-N-acetyl-alpha-D-glucosamine + diphosphate [RHEA:13509]
  Cofactors: Mg(2+)
  Location: Cytoplasm
  Evidence for the pathway: by sequence model

Pathway: LPS lipid A biosynthesis (bacterial outer membrane biogenesis) in Bacillus anthracis (strain CDC 684 / NRRL 3495).
